CCL13: innate immunity interactions
Curated in InnateDB. Organism: Homo sapiens.

- BCL6 physically associates with CCL13 gene (physical association; BCL6 DNA, CCL13 DNA). chromatin immunoprecipitation assay, epithelial cell of lung, lung adenocarcinoma cell line, PMID 21801248
- CCR5 physically associates with CCL13 (MCP-4) (physical association; CCL13 DNA). competition binding, epithelial cell, ovary, PMID 10477718
- STAT6 physically associates with CCL13 gene (physical association; CCL13 DNA). chromatin immunoprecipitation assay, epithelial cell of lung, lung adenocarcinoma cell line, PMID 21801248